Cytochrome b (UniProt Q5ERU0, BMDBP01505)

Organism: Bos taurus
Type: enzyme
General function: Energy production and conversion
Specific function: Component of the ubiquinol-cytochrome c reductase complex (complex III or cytochrome b-c1 complex) that is part of the mitochondrial respiratory chain. The b-c1 complex mediates electron transfer from ubiquinol to cytochrome c. Contributes to the generation of a proton gradient across the mitochondrial membrane that is then used for ATP synthesis.

Associated metabolites:
Heme